MNXR193505: reaction in the MetaNetX namespace

Reaction: GDP (MNXM1103285) + alpha-L-Fuc-(1->3)-beta-D-Ribf-(1->4)-[alpha-L-Fuc-(1->2)]-beta-D-Gal-(1->3)-alpha-D-GlcNAc-PP-Und (MNXM1132543) + H(+) (MNXM1) = beta-D-Ribf-(1->4)-[alpha-L-Fuc-(1->2)]-beta-D-Gal-(1->3)-alpha-D-GlcNAc-PP-undecaprenol (MNXM1132542) + GDP-beta-L-fucose (MNXM1364176)
Mass and charge balanced.
Compounds:
- GDP (MNXM1103285; chebi:58189), C10H12N5O11P2, charge -3, SMILES NC1=NC2=C(N=CN2[C@@H]2O[C@H](COP(=O)([O-])OP(=O)([O-])[O-])[C@@H](O)[C@H]2O)C(=O)N1
- alpha-L-Fuc-(1->3)-beta-D-Ribf-(1->4)-[alpha-L-Fuc-(1->2)]-beta-D-Gal-(1->3)-alpha-D-GlcNAc-PP-Und (MNXM1132543; metacycM:CPD-23805), C86H141NO29P2, charge -2, SMILES CC(=O)N[C@H]1[C@@H](OP(=O)([O-])OP(=O)([O-])OC/C=C(/C)CC/C=C(/C)CC/C=C(/C)CC/C=C(/C)CC/C=C(/C)CC/C=C(/C)CC/C=C(/C)CC/C=C(/C)CC/C=C(\C)CC/C=C(\C)CCC=C(C)C)O[C@H](CO)[C@@H](O)[C@@H]1O[C@@H]1O[C@H](CO)[C@H](O[C@@H]2O[C@H](CO)[C@@H](O[C@@H]3O[C@@H](C)[C@@H](O)[C@@H](O)[C@@H]3O)[C@H]2O)[C@H](O)[C@H]1O[C@@H]1O[C@@H](C)[C@@H](O)[C@@H](O)[C@@H]1O
- H(+) (MNXM1; mnx:PROTON), H, charge 1, SMILES [H+]
- beta-D-Ribf-(1->4)-[alpha-L-Fuc-(1->2)]-beta-D-Gal-(1->3)-alpha-D-GlcNAc-PP-undecaprenol (MNXM1132542; metacycM:CPD-23803), C80H131NO25P2, charge -2, SMILES CC(=O)N[C@H]1[C@@H](OP(=O)([O-])OP(=O)([O-])OC/C=C(/C)CC/C=C(/C)CC/C=C(/C)CC/C=C(/C)CC/C=C(/C)CC/C=C(/C)CC/C=C(/C)CC/C=C(/C)CC/C=C(\C)CC/C=C(\C)CCC=C(C)C)O[C@H](CO)[C@@H](O)[C@@H]1O[C@@H]1O[C@H](CO)[C@H](O[C@@H]2O[C@H](CO)[C@@H](O)[C@H]2O)[C@H](O)[C@H]1O[C@@H]1O[C@@H](C)[C@@H](O)[C@@H](O)[C@@H]1O
- GDP-beta-L-fucose (MNXM1364176; chebi:57273), C16H23N5O15P2, charge -2, SMILES C[C@@H]1O[C@H](OP(=O)([O-])OP(=O)([O-])OC[C@H]2O[C@@H](N3C=NC4=C3N=C(N)NC4=O)[C@H](O)[C@@H]2O)[C@@H](O)[C@H](O)[C@@H]1O
EC numbers: 2.4.1

The same reaction in each source database:
- MetaCyc RXN-21895: GDP-beta-L-fucose + beta-D-Ribf-(1->4)-[alpha-L-Fuc-(1->2)]-beta-D-Gal-(1->3)-alpha-D-GlcNAc-PP-undecaprenol => GDP + alpha-L-Fuc-(1->3)-beta-D-Ribf-(1->4)-[alpha-L-Fuc-(1->2)]-beta-D-Gal-(1->3)-alpha-D-GlcNAc-PP-Und + H+
